Innate immune interactions within the central nervous system modulate pathogenesis of viral infections
Innate immune interactions within the central nervous system modulate pathogenesis of viral infections. Sharmila Nair, et al. Curr Opin Immunol. ;36:47-53. PMC4593735, Figure 1

Viruses can be detected by one of four classes of pathogen recognition receptors in cytoplasm or endosome of CNS cells: TLRs (e.g., TLR3 and TLR7), RLRs (e.g., RIG-I and MDA5), NLRs (e.g., NLRP3), or DNA sensors (e.g., cGAS). Engagement of dsRNA and ssRNA by TLR3 or TLR7 results in the respective activation of TRIF and MyD88 dependent signaling pathways to induce expression of proinflammatory cytokines and type I IFNs. RLR activation by viruses triggers MAVS-dependent signaling to activate the transcription factors IRF-3, IRF-7, and NF-κB to trigger expression of type I IFNs and immunomodulatory cytokines. Type I IFN binds to its receptor in an autocrine and paracrine manner and induces expression of hundreds of IFN-stimulated genes (ISGs) that inhibit different viral infections by a variety of mechanisms. As an example, PKR, RNase L, IFIT2, and viperin inhibit WNV infection in the CNS. PKR also confers antiviral effects via the autophagy pathway. SARM-1, which is activated by MAVS signaling, can induce neuronal apoptosis. cGAS detects DNA viruses and activates STING signaling pathways that lead to induction of IRF-3-dependent genes. Several miRNA can augment (miR-155/29b) or inhibit antiviral/inflammatory signaling (miR-132/146) or promote neuronal survival (miR-135). Finally, virus infection can activate the NLRP3 inflammasome through undefined pathogen associated molecular patterns, to trigger caspase-1 activation. This protease cleaves pro-IL-β generated by NF-κB signaling to its mature form, which is then secreted. Some of the IL-β antiviral signaling may be mediated by an IRF-1 transcriptional response.

Automatic matches of the figure's words to Homo sapiens gene names (unchecked): CGAS, MYD88, NLRP3, MAVS, TBK1, IRF3, EIF2A, RNASEL, IFIT2
